Regulog: YwbI - Bacillales
Species: Bacillales
Database: RegPrecise 3
Biological process: Cell wall metabolism
Regulator family: LysR
Regulator type: Transcription factor
Genomes: Bacillus subtilis subsp. subtilis str. 168 (3 genes); Bacillus licheniformis DSM 13 (2 genes); Bacillus pumilus SAFR-032 (3 genes); Paenibacillus sp. JDR-2 (2 genes); Bacillus amyloliquefaciens FZB42 (3 genes)
Most common sites: ATATGTATTTTACCTAT, ATAGGTAAAATACATAT, ATATATATTTTACCTAT, ATAGGTAAAATATATAT, AAATGTATTTTACCTAT

Regulated gene orthologs, most conserved first:
- cidA (Holin-like protein CidA): 5 of 5 genomes (BSU38320, BLi04057, BPUM_3486, Pjdr2_1918, RBAM_035580)
- ywbG (Anti-holin factor controlling activity of murein hydrolases): 5 of 5 genomes (BSU38330, BLi04058, BPUM_3487, Pjdr2_1919, RBAM_035590)
- ywbI (Transcriptional regulator, LysR family): 3 of 5 genomes (BSU38310, BPUM_3485, RBAM_035570)
